Heme A biosynthesis in Rhodopseudomonas palustris (strain BisB18)

Class: Porphyrin-containing compound metabolism

Sub-pathway: heme A from heme O
Step 1 of 1: Heme A synthase, gene ctaA (RPC_2687), UniProt Q214F0, EC 1.17.99.9
  Fe(II)-heme o + 2 A + H2O => Fe(II)-heme a + 2 AH2 [RHEA:63388]
  Cofactors: heme b
  Location: Cell membrane; Multi-pass membrane protein
  Function: Catalyzes the conversion of heme O to heme A by two successive hydroxylations of the methyl group at C8. The first hydroxylation forms heme I, the second hydroxylation results in an unstable dihydroxymethyl group, which spontaneously dehydrates, resulting in the formyl group of heme A.
  Evidence for the pathway: by sequence model
